Data on one enzyme class from the literature (BRENDA) (part 1 of 2)
Reaction: Hydrolysis of (1->4)-beta-D-xylose residues from the reducing end of oligosaccharides

Honda, Y.; Fushinobu, S.; Hidaka, M.; Wakagi, T.; Shoun, H.; Kitaoka, M. Crystallization and preliminary X-ray analysis of reducing-end xylose-releasing exo-oligoxylanase from Bacillus halodurans C-125 (2005), Acta Crystallogr. Sect. F, 61, 291-292.
Organisms: Halalkalibacterium halodurans, Halalkalibacterium halodurans C-125
Crystal structure: hanging-drop vapour-diffusion method using 13.6 mg/ml Rex, 5.6% v/v polyethylene glycol 4000, 70 mM sodium acetate pH 4.6 and 30% v/v glycerol. The crystals belong to the space group P2(1)2(1)2(1), with unit-cell parameters a = 52.69, b = 86.02, c = 87.92 A [Halalkalibacterium halodurans]

Honda, Y.; Kitaoka, M. A family 8 glycoside hydrolase from Bacillus halodurans C-125 (BH2105) is a reducing end xylose-releasing exo-oligoxylanase (2004), J. Biol. Chem., 279, 55097-55103.
Organisms: Halalkalibacterium halodurans, Halalkalibacterium halodurans C-125
Natural substrates and products: the enzyme may play a role as a key enzyme in intracellular xylan metabolism by cleaving xylooligosaccharides that are produced by the action of other intracellular enzymes from the arabino/glucurono-xylooligosaccharides [Halalkalibacterium halodurans, Halalkalibacterium halodurans C-125]
Substrates and products: beta-D-glucopyranosyl-(1-4)-beta-D-xylopyranosyl-(1-4)-beta-D-xylopyranose + H2O -> ? (1.1% of the activity with beta-D-xylopyranosyl-(1-4)-beta-D-xylopyranosyl-(1-4)-beta-D-xylopyranose) [Halalkalibacterium halodurans, Halalkalibacterium halodurans C-125]; beta-D-xylopyranosyl-(1-4)-beta-D-xylopyranosyl-(1-4)-beta-D-deoxyxylopyranose + H2O -> ? (3.2% of the activity with beta-D-xylopyranosyl-(1-4)-beta-D-xylopyranosyl-(1-4)-beta-D-xylopyranose) [Halalkalibacterium halodurans, Halalkalibacterium halodurans C-125]; beta-D-xylopyranosyl-(1-4)-beta-D-xylopyranosyl-(1-4)-beta-D-glucopyranose + H2O -> ? (0.5% of the activity with beta-D-xylopyranosyl-(1-4)-beta-D-xylopyranosyl-(1-4)-beta-D-xylopyranose) [Halalkalibacterium halodurans, Halalkalibacterium halodurans C-125]; beta-D-xylopyranosyl-(1-4)-beta-D-xylopyranosyl-(1-4)-beta-D-xylopyranose + H2O -> beta-D-xylopyranosyl-(1-4)-alpha-D-xylopyranose (the enzyme acts rapidly on the beta-anomer of beta-D-xylopyranosyl-(1-4)-beta-D-xylopyranosyl-(1-4)-beta-D-xylopyranose, leaving the new reducing end in the alpha configuration. It also acts on longer oligosaccharides that have this structure at their reducing ends. The penulimate residue must be xylose, but replacing either of the other two residues with glucose merely slows the rate greatly) [Halalkalibacterium halodurans, Halalkalibacterium halodurans C-125]; beta-D-xylopyranosyl-(1-4)-beta-D-xylopyranosyl-(1-4)-beta-D-xylopyranosyl-(1-4)-beta-D-xylopyranose + H2O -> ? [Halalkalibacterium halodurans]; beta-D-xylopyranosyl-(1-4)-beta-D-xylopyranosyl-(1-4)-beta-D-xylopyranosyl-(1-4)-beta-D-xylopyranosyl-(1-4)-beta-D-xylopyranose + H2O -> ? [Halalkalibacterium halodurans]; beta-D-xylopyranosyl-(1-4)-beta-D-xylopyranosyl-(1-4)-beta-D-xylopyranosyl-(1-4)-beta-D-xylopyranosyl-(1-4)-beta-D-xylopyranosyl-(1-4)-beta-D-xylopyranose + H2O -> ? [Halalkalibacterium halodurans]
KM: 0.0024 mM for beta-D-xylopyranosyl-(1-4)-beta-D-xylopyranosyl-(1-4)-beta-D-xylopyranose [Halalkalibacterium halodurans]; 0.0044 mM for beta-D-xylopyranosyl-(1-4)-beta-D-xylopyranosyl-(1-4)-beta-D-xylopyranosyl-(1-4)-beta-D-xylopyranosyl-(1-4)-beta-D-xylopyranose [Halalkalibacterium halodurans]; 0.005 mM for beta-D-xylopyranosyl-(1-4)-beta-D-xylopyranosyl-(1-4)-beta-D-xylopyranosyl-(1-4)-beta-D-xylopyranose [Halalkalibacterium halodurans]; 0.0185 mM for beta-D-xylopyranosyl-(1-4)-beta-D-xylopyranosyl-(1-4)-beta-D-xylopyranosyl-(1-4)-beta-D-xylopyranosyl-(1-4)-beta-D-xylopyranosyl-(1-4)-beta-D-xylopyranose [Halalkalibacterium halodurans]
kcat: 73 s-1 for beta-D-xylopyranosyl-(1-4)-beta-D-xylopyranosyl-(1-4)-beta-D-xylopyranosyl-(1-4)-beta-D-xylopyranosyl-(1-4)-beta-D-xylopyranose [Halalkalibacterium halodurans]; 162 s-1 for beta-D-xylopyranosyl-(1-4)-beta-D-xylopyranosyl-(1-4)-beta-D-xylopyranosyl-(1-4)-beta-D-xylopyranose [Halalkalibacterium halodurans]; 163 s-1 for beta-D-xylopyranosyl-(1-4)-beta-D-xylopyranosyl-(1-4)-beta-D-xylopyranose [Halalkalibacterium halodurans]; 175 s-1 for beta-D-xylopyranosyl-(1-4)-beta-D-xylopyranosyl-(1-4)-beta-D-xylopyranosyl-(1-4)-beta-D-xylopyranosyl-(1-4)-beta-D-xylopyranosyl-(1-4)-beta-D-xylopyranose [Halalkalibacterium halodurans]
Localisation: intracellular [Halalkalibacterium halodurans]
Variants: D128A (specific activity is 290fold lower than that of the wild-type enzyme) [Halalkalibacterium halodurans]; D263A (specific activity is 4421fold lower than that of the wild-type enzyme) [Halalkalibacterium halodurans]; D70A (specific activity is 1545fold lower than that of the wild-type enzyme) [Halalkalibacterium halodurans]
pH optimum: 6.2-7.3 [Halalkalibacterium halodurans]
pH range: 5.3-8.2 (pH 5.3: about 60% of maximal activity, pH 8.2: about 50% of maximal activity) [Halalkalibacterium halodurans]
Temperature optimum: 50 °C [Halalkalibacterium halodurans]
Temperature range: 35-55 °C (about 50% of maximal activity at 35°C and at 55°C) [Halalkalibacterium halodurans]
pH stability: 5-9.8 (30°C, 30 min, stable) [Halalkalibacterium halodurans]
Thermal stability: 40 °C (pH 7.1, 30 min, stable at temperatures up to) [Halalkalibacterium halodurans]
Cloning: expression in Escherichia coli [Halalkalibacterium halodurans]

Fushinobu, S.; Hidaka, M.; Honda, Y.; Wakagi, T.; Shoun, H.; Kitaoka, M. Structural basis for the specificity of the reducing end xylose-releasing exo-oligoxylanase from Bacillus halodurans C-125 (2005), J. Biol. Chem., 280, 17180-17186.
Organisms: Halalkalibacterium halodurans, Halalkalibacterium halodurans C-125
Substrates and products: beta-D-xylopyranosyl-(1-4)-beta-D-xylopyranosyl-(1-4)-beta-D-xylopyranose + ? -> ? [Halalkalibacterium halodurans, Halalkalibacterium halodurans C-125]; the enzyme hydrolyzes xylooligosaccharides whoses degree of polymerization is greater than or equal to 3, releasing the xylose unit at the reducing end [Halalkalibacterium halodurans, Halalkalibacterium halodurans C-125]
KM: 0.0344 mM for beta-D-xylopyranosyl-(1-4)-beta-D-xylopyranosyl-(1-4)-beta-D-xylopyranose (mutant enzyme H319A) [Halalkalibacterium halodurans]
kcat: 21 s-1 for beta-D-xylopyranosyl-(1-4)-beta-D-xylopyranosyl-(1-4)-beta-D-xylopyranose (mutant enzyme H319A) [Halalkalibacterium halodurans]
Variants: H319A (mutation causes a drastic decrease in activity towards the substrate beta-D-xylopyranosyl-(1-4)-beta-D-xylopyranosyl-(1-4)-beta-D-xylopyranose) [Halalkalibacterium halodurans]
Crystal structure: xylose-enzyme complex is prepared by cocrystallization using a reservoir solution containing 10 mM xylose. The xylobiose complex of the E70A mutant enzyme is prepared by cocrystallization using a reservoir solution containing 10 mM xylotriose [Halalkalibacterium halodurans]

Honda, Y.; Kitaoka, M. The first glycosynthase derived from an inverting glycoside hydrolase (2006), J. Biol. Chem., 281, 1426-1431.
Organisms: Halalkalibacterium halodurans
Substrates and products: alpha-xylobiosylfluoride + H2O + xylose -> alpha-xylobiose + HF + xylose (product: presence of xylose is required, some mutants in D263 also produce xylotriose)
Variants: D263A (conversion of glycosynthase from converting enzyme, synthesis of some xylotriose from xylobiose + HF + xylose); D263C (conversion of glycosynthase from converting enzyme, synthesis of xylotriose from xylobiose + HF + xylose, highest glycosynthase activity of mutants tested); D263G (conversion of glycosynthase from converting enzyme, synthesis of some xylotriose from xylobiose + HF + xylose); D263L (conversion of glycosynthase from converting enzyme, synthesis of some xylotriose from xylobiose + HF + xylose); D263N (conversion of glycosynthase from converting enzyme, synthesis of xylotriose from xylobiose + HF + xylose, second highest glycosynthase activity of mutants tested); D263P (very little glycosynthase or converting activity); D263S (very little glycosynthase or converting activity); D263T (conversion of glycosynthase from converting enzyme, synthesis of some xylotriose from xylobiose + HF + xylose); D263V (conversion of glycosynthase from converting enzyme, synthesis of some xylotriose from xylobiose + HF + xylose)

Lagaert, S.; Van Campenhout, S.; Pollet, A.; Bourgois, T.M.; Delcour, J.A.; Courtin, C.M.; Volckaert, G. Recombinant expression and characterization of a reducing-end xylose-releasing exo-oligoxylanase from Bifidobacterium adolescentis (2007), Appl. Environ. Microbiol., 73, 5374-5377.
Organisms: Bifidobacterium adolescentis
Substrates and products: xylopentaose + H2O -> xylotetraose + xylobiose (the recombinant enzyme constitutively hydrolyzes a xylose residue from Xn when n is above 2, until the final products are (n-2)X1 and X2); xylotetraose + H2O -> xylotriose + xylobiose; xylotriose + H2O -> D-xylose + xylobiose
Molecular weight: 42000 Da (SDS-PAGE)
pH optimum: 6
pH range: 4-10
Temperature optimum: 40 °C
Thermal stability: 40 °C (RexA is stable at temperatures up to 40°C)
Stability: purified enzyme is stable for at least 4 months at 4°C in 25 mM sodium acetate buffer, pH 5.0
Cloning: expressed as a His-tagged fusion protein in Escherichia coli
Purification: by using a single-step HisTrap purification performed on a Atka fast protein liquid chromatograph. Protein yield: 140 mg recombinant enzyme per liter cell culture

Honda, Y.; Fushinobu, S.; Hidaka, M.; Wakagi, T.; Shoun, H.; Taniguchi, H.; Kitaoka, M. Alternative strategy for converting an inverting glycoside hydrolase into a glycosynthase (2008), Glycobiology, 18, 325-330.
Organisms: Halalkalibacterium halodurans
Substrates and products: alpha-xylobiosyl fluoride + D-xylose -> alpha-xylobiose + HF + D-xylose
KM: 6 mM for D-xylose (mutant Y198F/D263N); 6.6 mM for D-xylose; 14.8 mM for D-xylose (mutant Y198F)
kcat: 0.42 s-1 for D-xylose (mutant Y198F/D263N); 5.04 s-1 for D-xylose; 11.9 s-1 for D-xylose (mutant Y198F)
Variants: D263N (mutations at D263 results in decreased F- releasing activity); Y198F (a mutation in the tyrosine residue changing it into phenylalanine causes a drastic decrease in the hydrolytic activity and a small increase in F- releasing activity from alpha-xylobiosyl fluoride in the presence of xylose. As a result of the high F- releasing activity and low hydrolytic activity, Y198F of Rex accumulates a large amount of product during the glycosynthase reaction. Km: 14.8 (xylose), kcat: 11.9/sec (xylose)); Y198F/D263N (Y198F/D263N showed 20 times less F- releasing activity than Y198F, which is comparable to that of the corresponding single mutant, D263N. Km: 6.0 (xylose), kcat: 0.42/sec (xylose))
pH optimum: 7
Temperature optimum: 30 °C (assay at)
Cloning: expressed as a His-tagged fusion protein in Escherichia coli
Purification: by using a Ni-NTA agarose column
Application: biotechnology (a novel method for producing a glycosynthase from an inverting glycoside hydrolase by mutating a residue that holds the nucleophilic water molecule (Y198) with the general base residue while keeping the general base residue intact)

Hidaka, M.; Fushinobu, S.; Honda, Y.; Wakagi, T.; Shoun, H.; Kitaoka, M. Structural explanation for the acquisition of glycosynthase activity (2010), J. Biochem., 147, 237-244.
Organisms: Halalkalibacterium halodurans
Substrates and products: the reducing-end xylose-releasing exo-oligoxylanase is an inverting glycohydrolase, active site structure of wild-type enzyme and glycosynthase Rex mutant enzymes, overview; products: (not stated)
Variants: D263C construction of a mutant engineered reducing-end xylose-releasing exooligoxylanase, that acts as a glycosynthase. Glycosynthases are engineered glycoside hydrolases, that catalyze the synthesis of glycoside from glycosyl-fluoride donors and suitable acceptors, crystal structure determination, overview; D263G construction of a mutant engineered reducing-end xylose-releasing exooligoxylanase, that acts as a glycosynthase. Glycosynthases are engineered glycoside hydrolases, that catalyze the synthesis of glycoside from glycosyl-fluoride donors and suitable acceptors, crystal structure determination, overview; D263N construction of a mutant engineered reducing-end xylose-releasing exooligoxylanase, that acts as a glycosynthase. Glycosynthases are engineered glycoside hydrolases, that catalyze the synthesis of glycoside from glycosyl-fluoride donors and suitable acceptors, crystal structure determination, overview; D263S construction of a mutant engineered reducing-end xylose-releasing exooligoxylanase, that acts as a glycosynthase. Glycosynthases are engineered glycoside hydrolases, that catalyze the synthesis of glycoside from glycosyl-fluoride donors and suitable acceptors, crystal structure determination, overview; Y198F construction of a mutant engineered reducing-end xylose-releasing exooligoxylanase, that acts as a glycosynthase. Glycosynthases are engineered glycoside hydrolases, that catalyze the synthesis of glycoside from glycosyl-fluoride donors and suitable acceptors, crystal structure determination, overview
Crystal structure: mutants of reducing-end xylose-releasing exooligoxylanase with glycosynthase activity, X-ray diffraction structure determination and analysis at 1.39-2.10 A resolution
Cloning: expression of wild-type and mutant enzymes in Escherichia coli strain BL21

Motomitsu, K.; Yuji, H.; Shinya, F.; Masafumi, H.; Takane, K.; Kenji, Y. Conversion of inverting glycoside hydrolases into catalysts for synthesizing glycosides employing a glycosynthase strategy (2009), Trends Glycosci. Glycotechnol., 21, 23-39.
Organisms: Halalkalibacterium halodurans
Natural substrates and products: 1-O-fluoro-4-O-alpha-D-xylopyranosyl-beta-D-xylopyranose + H2O -> alpha-D-xylopyranose + 1-O-fluoro-beta-D-xylopyranose; Rex is an inverting xylanolytic enzyme belonging to the glycohydrolase family 8, GH8, hydrolyzing xylooligosacchrides to release xylose from its reducing end
Substrates and products: 1-O-fluoro-4-O-alpha-D-xylopyranosyl-beta-D-xylopyranose + H2O -> alpha-D-xylopyranose + 1-O-fluoro-beta-D-xylopyranose (Rex is an inverting glycohydrolase, that shows the Hehre resynthesis-hydrolysis mechanism, overview. Residue Y198 forms a hydrogen bond with nucleophilic water)
Variants: D263C (saturation mutagenesis, the mutant accumulates high amounts of xylotriose, but reduced F- releasing activity compared to the wild-type enzyme); D263X (construction of a D263 mutant library by saturation mutagenesis); method for construction of a mutant engineered reducing-end xylose-releasing exooligoxylanase, with mutation of residues Y198 and D263, that acts as a glycosynthase, reaction mechanism and modelling, overview. Glycosynthases are engineered glycoside hydrolases, that catalyze the synthesis of glycoside from glycosyl-fluoride donors and suitable acceptors, overview; Y198F (saturation mutagenesis, the mutant shows highly reduced hydrolytic activity and slightly increased F- releasing activity from alpha-xylobiosyl fluoride in presence of xylose compared to the wild-type enzyme)

Pollet, A.; Schoepe, J.; Dornez, E.; Strelkov, S.; Delcour, J.; Courtin, C. Functional analysis of glycoside hydrolase family 8 xylanases shows narrow but distinct substrate specificities and biotechnological potential (2010), Appl. Microbiol. Biotechnol., 87, 2125-2135.
Organisms: Bifidobacterium adolescentis, Halalkalibacterium halodurans, Pseudoalteromonas haloplanktis, uncultured bacterium
Substrates and products: 2-nitrophenyl Xylbeta(1-4)Xylbeta(1-4)Xylbeta(1-4)Xylbeta + H2O -> 2-nitrophenyl beta-D-xylopyranose + Xylbeta(1-4)Xylbeta(1-4)Xylbeta [Bifidobacterium adolescentis, Halalkalibacterium halodurans, Pseudoalteromonas haloplanktis]; 2-nitrophenyl Xylbeta(1-4)Xylbeta(1-4)Xylbeta(1-4)Xylbeta + H2O -> 2-nitrophenyl beta-D-xylopyranose + Xylbeta(1-4)Xylbeta(1-4)Xylbeta (the enzyme has a strong preference for hydrolysis of the third xylosidic bond from the non-reducing end of the substrate) [uncultured bacterium]; 2-nitrophenyl Xylbeta(1-4)Xylbeta(1-4)Xylbeta(1-4)Xylbeta(1-4)Xylbeta + H2O -> 2-nitrophenyl Xylbeta(1-4)Xylbeta + Xylbeta(1-4)Xylbeta(1-4)Xyl [Bifidobacterium adolescentis, uncultured bacterium, Halalkalibacterium halodurans, Pseudoalteromonas haloplanktis]; 2-nitrophenyl Xylbeta(1-4)Xylbeta(1-4)Xylbeta(1-4)Xylbeta(1-4)Xylbeta(1-4)Xylbeta + H2O -> 2-nitrophenyl Xylbeta(1-4)Xylbeta(1-4)Xylbeta + Xylbeta(1-4)Xylbeta(1-4)Xyl (the enzyme cleaves the substrate exclusively at the third xylosidic bond from the reducing end) [uncultured bacterium]; 2-nitrophenyl xylohexaose + H2O -> ? [Bifidobacterium adolescentis, Halalkalibacterium halodurans]; 2-nitrophenyl xylohexaose + H2O -> ? (the enzyme hydrolyzes 2-nitrophenyl xylohexaose mainly at the second and third xylosidic bonds from the reducing end of the substrate) [Pseudoalteromonas haloplanktis]; no activity towards xyloheptaose, xylooctaose, and xylononaose [Halalkalibacterium halodurans]; no activity towards xylotriose and xylotetraose [uncultured bacterium]; no activity with xylotriose, xylotetraose, and xylopentaose [Pseudoalteromonas haloplanktis]; oat spelt xylan + H2O -> ? [uncultured bacterium, Pseudoalteromonas haloplanktis]; soluble oat spelt xylan + H2O -> ? [uncultured bacterium, Pseudoalteromonas haloplanktis]; wheat flour arabinoxylan + H2O -> ? [uncultured bacterium, Pseudoalteromonas haloplanktis]; xyloheptaose + H2O -> ? [uncultured bacterium, Pseudoalteromonas haloplanktis]; xylohexaose + H2O -> ? [uncultured bacterium, Halalkalibacterium halodurans, Pseudoalteromonas haloplanktis]; xylononaose + H2O -> ? [uncultured bacterium, Pseudoalteromonas haloplanktis]; xylooctaose + H2O -> ? [uncultured bacterium, Pseudoalteromonas haloplanktis]; xylopentaose + H2O -> ? [uncultured bacterium, Halalkalibacterium halodurans]; xylotetraose + H2O -> ? [Halalkalibacterium halodurans]; xylotriose + H2O -> ? [Halalkalibacterium halodurans]
kcat: 138 s-1 for oat spelt xylan (apparent value, at pH 6.0, 40°C) [uncultured bacterium]; 166 s-1 for oat spelt xylan (apparent value, at pH 6.0, 40°C) [Pseudoalteromonas haloplanktis]; 1099 s-1 for wheat flour arabinoxylan (apparent value, at pH 6.0, 40°C) [uncultured bacterium]; 1455 s-1 for wheat flour arabinoxylan (apparent value, at pH 6.0, 40°C) [Pseudoalteromonas haloplanktis]
kcat/KM: 5 mM-1 s-1 for xylohexaose (apparent value, at pH 6.0, 40°C) [Pseudoalteromonas haloplanktis]; 22 mM-1 s-1 for xylopentaose (apparent value, at pH 6.0, 40°C) [uncultured bacterium]; 25 mM-1 s-1 for xylohexaose (apparent value, at pH 6.0, 40°C) [Halalkalibacterium halodurans]; 30 mM-1 s-1 for 2-nitrophenyl Xylbeta(1-4)Xylbeta(1-4)Xylbeta(1-4)Xylbeta(1-4)Xylbeta (apparent value, at pH 6.0, 40°C) [Halalkalibacterium halodurans]; 32 mM-1 s-1 for xyloheptaose (apparent value, at pH 6.0, 40°C) [Pseudoalteromonas haloplanktis]; 43 mM-1 s-1 for xylotetraose (apparent value, at pH 6.0, 40°C) [Halalkalibacterium halodurans]; 65 mM-1 s-1 for xylotriose (apparent value, at pH 6.0, 40°C) [Halalkalibacterium halodurans]; 67 mM-1 s-1 for xylooctaose (apparent value, at pH 6.0, 40°C) [Pseudoalteromonas haloplanktis]; 92 mM-1 s-1 for xylononaose (apparent value, at pH 6.0, 40°C) [Pseudoalteromonas haloplanktis]; 105 mM-1 s-1 for xyloheptaose (apparent value, at pH 6.0, 40°C) [uncultured bacterium]; 132 mM-1 s-1 for xylooctaose (apparent value, at pH 6.0, 40°C) [uncultured bacterium]; 152 mM-1 s-1 for xylononaose (apparent value, at pH 6.0, 40°C) [uncultured bacterium]; 158 mM-1 s-1 for xylohexaose (apparent value, at pH 6.0, 40°C) [uncultured bacterium]
Cloning: expressed in Escherichia coli BL21(DE3)pLysS cells [Bifidobacterium adolescentis, uncultured bacterium, Halalkalibacterium halodurans, Pseudoalteromonas haloplanktis]
Purification: Ni-NTA affinity column chromatography, HisTrap HP column chromatography, Q Sepharose column chromatography, and SP Sepharose column chromatography [Bifidobacterium adolescentis, uncultured bacterium, Halalkalibacterium halodurans, Pseudoalteromonas haloplanktis]

Lagaert, S.; Pollet, A.; Delcour, J.A.; Lavigne, R.; Courtin, C.M.; Volckaert, G. Characterization of two beta-xylosidases from Bifidobacterium adolescentis and their contribution to the hydrolysis of prebiotic xylooligosaccharides (2011), Appl. Microbiol. Biotechnol., 92, 1179-1185.
Organisms: Bifidobacterium adolescentis
Substrates and products: 2-nitrohenyl Xylbeta(1-4)Xylbeta(1-4)Xylbeta(1-4)Xyl + H2O -> 2-nitrophenol + Xylbeta(1-4)Xylbeta(1-4)Xylbeta(1-4)Xyl; the enzyme does not hydrolyze xylobiose; xylooligosaccharides + H2O -> D-xylose + Xylbeta(1-4)Xyl
pH optimum: 6
Temperature optimum: 40 °C

Hong, P.Y.; Iakiviak, M.; Dodd, D.; Zhang, M.; Mackie, R.I.; Cann, I. Two new xylanases with different substrate specificities from the human gut bacterium Bacteroides intestinalis DSM 17393 (2014), Appl. Environ. Microbiol., 80, 2084-2093.
Organisms: Bacteroides intestinalis, Bacteroides intestinalis DSM 17393
Substrates and products: the enzyme hydrolyzes xylotriose through xylohexaose to a mixture of xylose and xylobiose, identification by thin layer chromatography [Bacteroides intestinalis, Bacteroides intestinalis DSM 17393]; xylohexaose + H2O -> xylose + xylobiose [Bacteroides intestinalis, Bacteroides intestinalis DSM 17393]; xylopentaose + H2O -> xylose + xylobiose [Bacteroides intestinalis, Bacteroides intestinalis DSM 17393]; xylotetraose + H2O -> xylose + xylobiose [Bacteroides intestinalis, Bacteroides intestinalis DSM 17393]; xylotriose + H2O -> xylose + xylobiose [Bacteroides intestinalis, Bacteroides intestinalis DSM 17393]
Function: three conserved catalytic residues are Glu90, Asp148, and Asp286 [Bacteroides intestinalis]
Variants: D148A (site-directed mutagenesis, inactive mutant) [Bacteroides intestinalis]; D286A (site-directed mutagenesis, inactive mutant) [Bacteroides intestinalis]; E90A (site-directed mutagenesis, inactive mutant) [Bacteroides intestinalis]
Subunits: secondary and quarternary structure analysis, gel filtration and circular dichroism spectroscopy, overview [Bacteroides intestinalis]
pH optimum: 6 (assay at) [Bacteroides intestinalis]
Temperature optimum: 37 °C (assay at) [Bacteroides intestinalis]
Cloning: gene rex8A, the gene is located downstream of a GH3 gene (xyl3A), DNA and amino acid sequence determination and analysis, genetic organization, phylogenetic analysis, recombinant expression of His-tagged wild-type and mutant enzymes in Escherichia coli strain BL-21 Codon-Plus(DE3) RIL [Bacteroides intestinalis]
Purification: recombinant His-tagged wild-type and mutant enzymes from Escherichia coli strain BL-21 Codon-Plus(DE3) RIL by metal affinity chromatography [Bacteroides intestinalis]

Valenzuela, S.V.; Lopez, S.; Biely, P.; Sanz-Aparicio, J.; Pastor, F.I. The glycoside hydrolase family 8 reducing-end xylose-releasing exo-oligoxylanase Rex8A from Paenibacillus barcinonensis BP-23 is active on branched xylooligosaccharides (2016), Appl. Environ. Microbiol., 82, 5116-5124 .
Organisms: Paenibacillus barcinonensis, Paenibacillus barcinonensis BP-23, Paenibacillus barcinonensis CECT 7022, Paenibacillus barcinonensis DSM 15478
Reaction and mechanism: beta-D-xylopyranosyl-(1-4)-beta-D-xylopyranosyl-(1-4)-beta-D-xylopyranosyl-(1-4)-beta-D-xylopyranose + H2O = 2 beta-D-xylopyranosyl-(1-4)-alpha-D-xylopyranose (processivemodeof hydrolysis, overview. The xylooligosaccharides are progressively degraded from Xn to Xn-1 and then subsequently degraded in the same way to xylose and xylobiose) [Paenibacillus barcinonensis]
Substrates and products: 4-nitrophenyl-beta-D-xylopyranoside + H2O -> 4-nitrophenol + D-xylopyranose [Paenibacillus barcinonensis, Paenibacillus barcinonensis CECT 7022, Paenibacillus barcinonensis BP-23, Paenibacillus barcinonensis DSM 15478]; 4-O-methyl-beta-D-glucuronosyl-(1->2)-beta-D-xylopyranosyl-(1->4)-beta-D-xylopyranosyl-(1->4)-D-xylose + H2O -> ? (docking analysis of Rex8A with methyl-glucuronic acid branched oligomers. Mixtures containing the aldouronic acids 4-O-methyl-beta-D-glucuronosyl-(1->2)-beta-D-xylopyranosyl-(1->4)-beta-D-xylopyranosyl-(1->4)-D-xylose (MeGlcA3Xyl3) (aldotetraouronic acid) and beta-D-xylopyranosyl-(1->4)-beta-D-xylopyranosyl-(1->4)-[4-O-methyl-alpha-D-glucuronosyl-(1->2)]-beta-D-xylopyranosyl-(1->4)-beta-D-xylopyranosyl-(1->4)-D-xylose (MeGlcA3Xyl5) (aldohexaouronic acid) are prepared from beechwood 4-O-methyl-D-glucuronoxylan by xylanase treatment. Aldotetraouronic acid MeGlcA3Xyl3 consists of a xylotriose with a methyl-glucuronic acid substituent in the third xylose from the reducing end. The cleavage of this substrate to xylose and to an aldouronic acid shortened by one residue indicates that Rex8A accommodates the methyl-glucuronic acid-substituted xylopyranosyl residue in the -2 subsite of the catalytic cleft of the enzyme. Ligand accommodation in the catalytic site, a xylotriose decorated with a 4-O-MeGlcA moiety at O2 of the third xylose from the reducing end (MeGlcA3Xyl3) is modeled into the active-site channel) [Paenibacillus barcinonensis, Paenibacillus barcinonensis CECT 7022, Paenibacillus barcinonensis BP-23, Paenibacillus barcinonensis DSM 15478]; the enzyme efficiently hydrolyzes xylooligosaccharides and shows minor activity on polymeric xylan. The enzyme shows also catalytic activity on branched xylooligosaccharides, i.e. the release of xylose from the reducing end. Hydrolysis products from oligosaccharides and xylan are analyzed by thin-layer chromatography (TLC) and MALDI TOF/TOF mass spectrometry. No activity with xylobiose, low activity with xylan [Paenibacillus barcinonensis, Paenibacillus barcinonensis CECT 7022, Paenibacillus barcinonensis BP-23, Paenibacillus barcinonensis DSM 15478]; xylan + H2O -> ? (very low activity, beechwood xylan, oat spelt xylan, or birchwood xylan) [Paenibacillus barcinonensis, Paenibacillus barcinonensis CECT 7022, Paenibacillus barcinonensis BP-23, Paenibacillus barcinonensis DSM 15478]; xylohexaose + H2O -> 4 D-xylose + xylobiose [Paenibacillus barcinonensis]; xylopentaose + H2O -> 3 D-xylose + xylobiose [Paenibacillus barcinonensis]; xylotetraose + H2O -> 2 D-xylose + xylobiose [Paenibacillus barcinonensis]; xylotriose + H2O -> D-xylose + xylobiose (preferred substrate) [Paenibacillus barcinonensis, Paenibacillus barcinonensis CECT 7022, Paenibacillus barcinonensis BP-23, Paenibacillus barcinonensis DSM 15478]
KM: 1.64 mM for xylotriose (pH 7.0, 40°C, recombinant wild-type enzyme) [Paenibacillus barcinonensis]
kcat: 118.8 s-1 for xylotriose (pH 7.0, 40°C, recombinant wild-type enzyme) [Paenibacillus barcinonensis]
Function: evolution (the enzyme belongs to the glycoside hydrolase family 8, GH8) [Paenibacillus barcinonensis]; modeling of the three-dimensional structure of Rex8A shows an (alpha/alpha)6 barrel fold where the loops connecting the alpha-helices contour the active site. These loops, which show high sequence diversity among GH8 enzymes, shape a catalytic cleft with a -2 subsite that can accommodate methyl-glucuronic acid decorations. Putative proton donor is Glu70 and catalytic base is Asp265. Residues Leu320, His321, and Pro322 form the loop structure. Structural molecular modeling of Rex8A [Paenibacillus barcinonensis]; physiological function (the enzyme is involved in depolymerization of glucuronoxylan, a major component of the lignocellulosic substrates. Rex8A is a reducing-end xylose-releasing exo-oligoxylanase that efficiently hydrolyzes xylose from neutral and acidic xylooligosaccharides generated by the action of other xylanases also secreted by the strain. The hydrolytic ability of Rex8A on branched oligomers can be crucial for the complete depolymerization of highly substituted xylans, which is indispensable to accomplish biomass deconstruction and to generate efficient catalysts) [Paenibacillus barcinonensis]
Localisation: the enzyme contains no signal peptide [Paenibacillus barcinonensis]
Variants: E70A (site-directed mutagenesis) [Paenibacillus barcinonensis]
Subunits: x * 44217, sequence calculation [Paenibacillus barcinonensis]
pH optimum: 7 (recombinant enzyme) [Paenibacillus barcinonensis]
pH range: 4-10 (activity range, profile overview) [Paenibacillus barcinonensis]
Temperature optimum: 40 °C (recombinant enzyme) [Paenibacillus barcinonensis]
pI: 5.25 (sequence calculation) [Paenibacillus barcinonensis]
Cloning: gene rex8A, DNA and amino acid sequence determination and analysis, sequence comparisons, recombinant expression of N-terminally His6-tagged wild-type and mutant enzymes in Escherichia coli strain BL21 Star (DE3) [Paenibacillus barcinonensis]
Purification: recombinant His6-tagged wild-type and mutant enzymes from Escherichia coli strain BL21 Star (DE3) by nickel affinity chromatography to homogeneity [Paenibacillus barcinonensis]

Enzyme: EC 3.2.1.156: oligosaccharide reducing-end xylanase.
Class: Hydrolases > Glycosylases > Glycosidases, i.e. enzymes that hydrolyse O- and S-glycosyl compounds
Synonyms: GH8 xylanase, More, PhXyl, reducing end xylose-releasing exo-oligoxylanase, reducing-end xylose-releasing exo-oligoxylanase, reducing-end xylose-releasing exooligoxylanase, Rex, Rex8A, RexA, rXyn8
Honda 2005, Protein: C-125 [Halalkalibacterium halodurans, Halalkalibacterium halodurans C-125]
Honda 2005, Names used: reducing-end xylose-releasing exo-oligoxylanase [Halalkalibacterium halodurans]
Honda 2004, Protein: C-125 [Halalkalibacterium halodurans, Halalkalibacterium halodurans C-125]
Honda 2004, Names used: reducing end xylose-releasing exo-oligoxylanase [Halalkalibacterium halodurans]; Rex [Halalkalibacterium halodurans]
Fushinobu 2005, Protein: C-125 [Halalkalibacterium halodurans, Halalkalibacterium halodurans C-125]
Fushinobu 2005, Names used: reducing end xylose-releasing exo-oligoxylanase [Halalkalibacterium halodurans]
Lagaert 2007, Protein: xylA (A1A048) (putative)
Lagaert 2007, Names used: RexA
Honda 2008, Names used: Rex
Hidaka 2010, Protein: BH2105 (Q9KB30)
Hidaka 2010, Names used: reducing-end xylose-releasing exo-oligoxylanase; Rex
Motomitsu 2009, Names used: Rex is an inverting xylanolytic enzyme belonging to the glycohydrolase family 8, GH8; reducing-end xylose-releasing exo-oligoxylanase; Rex
Pollet 2010, Names used: PhXyl [Pseudoalteromonas haloplanktis]; reducing-end xylose-releasing exooligoxylanase [Bifidobacterium adolescentis, uncultured bacterium, Halalkalibacterium halodurans, Pseudoalteromonas haloplanktis]; Rex [Bifidobacterium adolescentis]; RexA [Halalkalibacterium halodurans]; rXyn8 [uncultured bacterium]
Lagaert 2011, Protein: xylA (A1A048)
Lagaert 2011, Names used: reducing-end xylose-releasing exo-oligoxylanase; RexA
Hong 2014, Protein: gene rex8A [Bacteroides intestinalis, Bacteroides intestinalis DSM 17393]
Hong 2014, Names used: GH8 xylanase [Bacteroides intestinalis]; reducing-end xylose-releasing exo-oligoxylanase [Bacteroides intestinalis]; Rex8A [Bacteroides intestinalis]
Valenzuela 2016, Protein: rex8A (A0A0S2UQQ5) [Paenibacillus barcinonensis, Paenibacillus barcinonensis BP-23, Paenibacillus barcinonensis CECT 7022, Paenibacillus barcinonensis DSM 15478]
Valenzuela 2016, Names used: DFQ00_11062 [Paenibacillus barcinonensis]; reducing-end xylose-releasing exo-oligoxylanase [Paenibacillus barcinonensis]; Rex8A [Paenibacillus barcinonensis]